Pathway figure: Tryptophan–serotonin pathway with receptors: potential regulators of stress and energy metabolism in teleosts
Paper: The Emerging Roles of Metabolite-Activated GPCRs in Teleost Physiology and Aquaculture Development. Guan-Yuan Wei, et al. Metabolites. 2026 Jan;16(1). PMC12844162, F3

Caption: Tryptophan–serotonin pathway with receptors: potential regulators of stress and energy metabolism in teleosts. Tryptophan is a precursor of serotonin. Both are involved in regulating stress responses in teleosts [74,87]. Current research mainly focuses on tryptophan as a precursor of serotonin in modulating teleost stress [87,90,91,92]. Since tryptophan can also activate the receptor GPR142, future studies could further explore the tryptophan and GPR142-dependent pathways in stress response regulation, clarifying the interaction mechanisms among the tryptophan–GPR142, tryptophan–serotonin, and serotonin–serotonin receptor pathways. Similarly, serotonin is further metabolized into 5-hydroxyindole-3-acetic acid (5-HIAA). Both tryptophan and 5-HIAA have regulatory functions in glucose metabolism [63,97]. Activation of the tryptophan receptor (GPR142) has glucose-modulating effects, suggesting that tryptophan might regulate insulin function through GPR142 [67]. Likewise, 5-HIAA also has a corresponding receptor, GPR35. It is therefore worth further investigating the tryptophan–serotonin–5-HIAA metabolic pathway and how each metabolite (tryptophan, serotonin, and 5-HIAA) and its receptor contribute to the regulation of glucose metabolism
